Reaction: (1S,2R,4S)-neodihydrocarveol (MNXM4906) + NADP(+) (MNXM5) = (R)-(+)-citronellal (MNXM5387) + NADPH (MNXM738702)
Not balanced or not checked.

The same reaction in each source database:
- ModelSEED: NADP + H+ + (1S,2R,4S)-Neo-dihydrocarveol = NADPH + (R)-(+)-Citronellal

Names: alcohol dehydrogenase [NAD(P)+]; ALCOHOL-DEHYDROGENASE-NADP+-RXN.c.metaexp.CPD-10034_CPD-12885_NADP_NADPH; alcohol dehydrogenase [NAD(P)]; alcohol:NAD(P)+ oxidoreductase; aldehyde reductase (NADPH/NADH); retinal reductase; alcohol dehydrogenase [NAD(P)(+)]
EC numbers: 1.1.1.71 (alcohol dehydrogenase [NAD(P)(+)])
Source identifiers: ModelSEED rxn35824
MetaNetX MNXR181160
